NGEF: pathway-derived functional interactions
Reactome functional interaction network. Organism: Homo sapiens.

- NGEF acts on [activation, catalysis] RAC1, RHOA.
- NGEF acts on [activation] CDC42.
- NGEF acts on [catalysis] RHOB, RHOC.
- NGEF is acted on by [activation, same complex, shared input] FYN, LYN, SRC, YES1.
- NGEF is acted on by [activation] BLK, FGR, HCK, LCK.
- NGEF is acted on by [expression control] FOXA1, FOXA2.
- NGEF is functionally linked, without direction, to [same complex, shared input] EFNA1, EPHA1, EPHA2, EPHA3, EPHA4.